gluconeogenesis in Arabidopsis thaliana
Subsystem of OptFlux repository model Arabidopsis_core_model, a genome-scale metabolic model of Arabidopsis thaliana. It holds 3 reactions and 11 genes.

1. Mal dehydrogenase (MalDH1_c), EC 1.1.1.37
   Malate + NAD+ <-> Oxaloacetate + NADH  (cytosol)
   Genes: c-NAD-MDH2 [AT5G43330] or c-NAD-MDH3 [AT5G56720] or PMDH1 [AT2G22780] or PMDH2 [AT5G09660]

2. PEP carboxylase (PEPC1_c), EC 4.1.1.49
   ATP + Oxaloacetate -> ADP + Phosphoenolpyruvate + CO2, carbon dioxide  (cytosol)
   Genes: PCK2 [AT5G65690] or PCK1 [AT4G37870]

3. PEP carboxylase (PEPC2_c), EC 4.1.1.31
   Orthophosphate + Oxaloacetate <-> Phosphoenolpyruvate + Bicarbonate  (cytosol)
   Genes: 4*(PPC1 [AT1G53310] or PPC2 [AT2G42600] or PPC3 [AT3G14940] or PPC4 [AT1G68750])

Genes: c-NAD-MDH2, c-NAD-MDH3, PMDH1, PMDH2, PCK2, PCK1, 4*, PPC1, PPC2, PPC3, PPC4